SYNE1: innate immunity interactions
Curated in InnateDB. Organism: Homo sapiens.

- EZH2 interacts with SYNE1 (physical association). anti bait coimmunoprecipitation, epithelial cell, prostate gland, PMID 24457600; affinity chromatography technology, PMID 24457600
- Ipo13 interacts with SYNE1 (physical association). two hybrid, PMID 27993670
- RNF2 interacts with SYNE1 (physical association). anti bait coimmunoprecipitation, epithelial cell, prostate gland, PMID 24457600; affinity chromatography technology, PMID 24457600
- SUZ12 interacts with SYNE1 (physical association). anti bait coimmunoprecipitation, epithelial cell, prostate gland, PMID 24457600; affinity chromatography technology, PMID 24457600